Characterised fungal biosynthetic genes: beticolin 1 (FunBGCs)

Organism: Cercospora sp. JNU001

Genes, in cluster order
- BTG16 (WAU16876.1): FAD-dependent monooxygenase BTG16

References: PMID 35862137